Organism: Mus musculus
Source: CellChatDB v2

Ligand -> receptor pairs (+ joins subunits):
Igfbp3 -> Tmem219 (secreted signaling; PMID 35115561, 20353938)

Ligand-side genes: Igfbp3 (Insulin-like growth factor-binding protein 3)
Receptor genes: Tmem219 (Insulin-like growth factor-binding protein 3 receptor)

Signalling family: IGFBP signalling